Pathway figure: Proteins regulating the Notch pathway
Paper: Notch Signaling Regulation in HCC: From Hepatitis Virus to Non-Coding RNAs. Catia Giovannini, et al. Cells. 2021 Mar;10(3):521. PMC8000248, F3
Possible Homo sapiens genes, matched automatically to the figure's text: NOTCH1, NOTCH2, NOTCH3, NOTCH4, RUNX3, YAP1, HIF1A, BSG, ACTG2, NOS2, ISYNA1, HNF1B

Caption: Proteins regulating the Notch pathway. the left panel shows proteins that induce Notch1 up-regulation, whereas Runx3 results in Notch1 inhibition. Only YAP protein is described to regulate Notch ligands (right panel).
